HEY1: pathway-derived functional interactions
Reactome functional interaction network. Organism: Homo sapiens.

HEY1 acts on [expression control, same complex, shared input] GATA1.
HEY1 acts on [expression control] ALDH1A2, APOE, BRCA1, CEACAM1, COL4A2, DCN, DKK3, DLK1, ECD, EZH2, GTF2H2, HAMP, HCFC1, ITGB1BP1, KDM5B, MAGEA12, MAGEA2, MAGEA3, MAGEB1, MAGEB2, NACC1, NR0B2, NR5A1, NSD2, PDGFRB, PRKCB, PRMT1, RECQL5, RHOXF2, RHOXF2B, SRCAP, STAT5A, TAF9, TCF12, WDTC1, ZIM2, ZNF175, ZNF460, ZNF587, ZNF805.
HEY1 is acted on by [expression control] EP300, HOXA9, SP1, SRF, TAF7.
HEY1 is functionally linked, without direction, to [same complex, shared input] AR, GATA4, GATA6, MYOD1, NCOA1, RBPJ, RUNX2.
HEY1 is functionally linked, without direction, to [shared input] NOTCH1, TCF3.